Organism: Nitratidesulfovibrio vulgaris (strain DSM 19637 / Miyazaki F) (Desulfovibrio vulgaris)

Sub-pathway: (S)-dihydroorotate from bicarbonate
Step 1 of 3: Carbamoyl phosphate synthase small chain, gene carA (DvMF_2370), UniProt Q8KZA0, EC 6.3.5.5
  hydrogencarbonate + L-glutamine + 2 ATP + H2O = carbamoyl phosphate + L-glutamate + 2 ADP + phosphate + 2 H(+) [RHEA:18633]
  L-glutamine + H2O = L-glutamate + NH4(+) [RHEA:15889]
  Evidence for the pathway: by sequence model
Step 2 of 3: Aspartate carbamoyltransferase catalytic subunit, gene pyrB (DvMF_1425), UniProt B8DRT6, EC 2.1.3.2
  carbamoyl phosphate + L-aspartate = N-carbamoyl-L-aspartate + phosphate + H(+) [RHEA:20013]
  Function: Catalyzes the condensation of carbamoyl phosphate and aspartate to form carbamoyl aspartate and inorganic phosphate, the committed step in the de novo pyrimidine nucleotide biosynthesis pathway.
  Evidence for the pathway: by sequence model

Sub-pathway: UMP from orotate
Step 2 of 2: Orotidine 5'-phosphate decarboxylase, gene pyrF (DvMF_1137), UniProt B8DKC9, EC 4.1.1.23
  orotidine 5'-phosphate + H(+) = UMP + CO2 [RHEA:11596]
  Evidence for the pathway: by sequence model

Pathway: UMP biosynthesis via de novo pathway (pyrimidine metabolism) in Nitratidesulfovibrio vulgaris (strain DSM 19637 / Miyazaki F) (Desulfovibrio vulgaris).
